A mathematical model (Eukaryota)

Compartments: cell (size 1) GO:0005623

Species
- D: symbol D_1; initial 0.1; UniProt P24385 CCND1
- E: symbol E_1; initial 0.6; UniProt P24864 CCNE1
- RS: symbol RS_1; initial 1; UniProt Q01094 E2F1; UniProt P06400 RB1
- R: symbol R_1; initial 0.5; UniProt P06400 RB1
- X: symbol X_1; initial 0.7
- E2F: symbol E2F_1; UniProt Q01094 E2F1
- RP: symbol RP_1; UniProt P06400 RB1

Reactions
1. cycD/CDK4 synthesis: (nothing) => D
   rate = aD_1 * k_1 * GF_1 / (1 + k_1 * GF_1)
   GO:0006412
2. cycD/CDK4 degradation: D => (nothing)
   modifiers: D, E (raises the rate)
   rate = dD_1 * E_1 * D_1
   GO:0008054
3. cycE/CDK2 synthesis: (nothing) => E
   modifier: E2F (raises the rate)
   rate = aE_1 * (1 + af_1 * E2F_1)
   GO:0006412
4. cycE/CDK2 degradation: E => (nothing)
   modifiers: E, X (raises the rate)
   rate = dE_1 * X_1 * E_1
   GO:0008054
5. pRB-p dephosphorilation: (nothing) => R
   modifiers: RP (raises the rate), X (raises the rate)
   rate = pX_1 * RP_1 * X_1 / (qX_1 + RP_1 + X_1)
   GO:0016311
6. pRB/E2F complex association: R => RS
   modifiers: RS, R, E2F (raises the rate)
   rate = pS_1 * E2F_1 * R_1
   GO:0006461
7. pRB/E2F complex deassociation via cycD/CDK4: RS => (nothing)
   modifiers: RS, D (raises the rate)
   rate = pD_1 * RS_1 * D_1 / (qD_1 + RS_1 + D_1)
   GO:0043624
8. pRB/E2F complex deassociation via cycE/CDK2: RS => (nothing)
   modifiers: RS, E (raises the rate)
   rate = pE_1 * RS_1 * E_1 / (qE_1 + RS_1 + E_1)
   GO:0043624
9. cycle progression: (nothing) => X
   modifiers: E (raises the rate), E2F (raises the rate), X
   rate = aX_1 * E_1 + f_1 * E2F_1 + g_1 * X_1^2 * E_1
   GO:0051726
10. cycle break: X => (nothing)
   modifier: X
   rate = dX_1 * X_1
   GO:0051726

Rules and equations
- E2F_1 = theta_1 - RS_1
- RP_1 = RT_1 - RS_1 - R_1
- unpho_RB = R_1 + RS_1

Parameters
aD_1 (aD) = 0.4; k_1 (k) = 0.05; GF_1 (GF) = 6.3; dD_1 (dD) = 0.4; aE_1 (aE) = 0.16; af_1 (af) = 0.9; theta_1 (theta) = 1.5; dE_1 (dE) = 0.2; pX_1 (pX) = 0.48; RT_1 (RT) = 2.5; pS_1 (pS) = 0.6; pD_1 (pD) = 0.48
qD_1 (qD) = 0.6; pE_1 (pE) = 0.096; qE_1 (qE) = 0.6; aX_1 (aX) = 0.08; f_1 (f) = 0.2; g_1 (g) = 0.528; dX_1 (dX) = 1.04; qX_1 (qX) = 0.8

This is Obeyesekere1999_CellCycle (BioModels BIOMD0000000168).

Organism: Eukaryota
Publication: PMID 17886749
Annotated as: KEGG hsa04110, GO:0000278

The model reproduces the time profiles of the different species depicted in Fig 3a of the paper. Model successfully reproduced using MathSBML.